Cbx1 (MGI:MGI:105369)
Organism: Mus musculus
Type: Gene Ontology causal activity model

Annotated activities:
- Cbx1 has identical protein binding; input Cbx1 [physical interaction: PMID 15947784]
- Cbx1 acts causally upstream of or within negative regulation of DNA-templated transcription [direct assay: PMID 10562550]
- Cbx1 has protein binding [physical interaction: PMID 15322135]
- Cbx1 has protein binding; input Cbx5 [physical interaction: PMID 8978696]
- Cbx1 has protein binding; input Atrx [physical interaction: PMID 8978696]
- Cbx1 has protein binding; input Trim28 [physical interaction: PMID 10562550]
- Cbx1 has protein binding; input Emsy [physical interaction: PMID 15947784]
- Cbx1 has protein binding; input Trim24 [physical interaction: PMID 8978696]
Other statements:
- Cbx1 (located in chromatin) [direct assay: PMID 16880268]
- Cbx1 (located in chromocenter (part of spermatid)) [direct assay: PMID 17261847]
- Cbx1 (located in chromocenter) [direct assay: PMID 15322135]
- Cbx1 (located in female pronucleus (part of animal zygote)) [direct assay: PMID 15922569]
- Cbx1 (located in male pronucleus (part of animal zygote)) [direct assay: PMID 15922569]
- Cbx1 (located in nucleus) [direct assay: PMID 22770845]
- Cbx1 (located in pericentric heterochromatin) [direct assay: PMID 11980720]